EC 3.4.22.B47: legume cysteine endopeptidase (BRENDA)
Reaction: efficient hydrolysis of peptides with Arg in P1 position
Class: Hydrolases > Acting on peptide bonds (peptidases) > Cysteine endopeptidases

Kembhavi, A.A.; Buttle, D.J.; Knight, C.G.; Barrett, A.J. The two cysteine endopeptidases of legume seeds: purification and characterization by use of specific fluorometric assays (1993), Arch. Biochem. Biophys., 303, 208-213.
Organisms: Vigna aconitifolia
Substrates and products: azocasein + H2O -> ?; benzoyl-Phe-Val-Arg-7-amido-4-methylcoumarin + H2O -> benzoyl-Phe-Val-Arg + 7-amino-4-methylcoumarin (4.4% of the activity with benzyloxycarbonyl-Phe-Arg-7-(4-methyl)coumarylamide); benzyloxycarbonyl-Arg-Arg-7-amido-4-methylcoumarin + H2O -> benzyloxycarbonyl-Arg-Arg + 7-amino-4-methylcoumarin (10% of the activity with benzyloxycarbonyl-Phe-Arg-7-(4-methyl)coumarylamide); benzyloxycarbonyl-Phe-Arg-7-amido-4-methylcoumarin + H2O -> benzyloxycarbonyl-Phe-Arg + 7-amino-4-methylcoumarin; Gelatin + H2O -> ?
Inhibitors (-): cystatin (reversible inhibition); E-64; iodoacetamide (exceptionally low rat constant for inhibition); iodoacetate (exceptionally low rat constant for inhibition); leupeptin (reversible inhibition)
Ki: 0.0000075 mM for leupeptin (26°C, pH 6.0); 0.00003 mM for cystatin (26°C, pH 6.0)
Specific activity: 890 µmol/min/mg
Source tissue: seed (activity increases during germination)
Post-translational modification: the enzyme is not a glycoprotein
Subunits: x * 27000, SDS-PAGE
Molecular weight: 27000 Da (x * 27000, SDS-PAGE)
pH optimum: 5.5 (reaction with azocasein); 7.5 (activity with benzyloxycarbonyl-Phe-Arg-7-(4-methyl)coumarylamide)
pH range: 3.5-7.5 (pH 3.5: about 40% of maximal activity, pH 7.5: about 65% of maximal activity, reaction with casein); 4.5-8 (pH 4.5: about 35% of maximal activity, pH 8.0: about 60% of maximal activity, reaction with benzyloxycarbonyl-Phe-Arg-7-(4-methyl)coumarylamide)
pI: 4.6-4.7
pH stability: 3-7 (stable at 26.5°C)
Thermal stability: 26.5 °C (very stable during incubation in the range pH 3.0-7.0)